MNXR202067: reaction in the MetaNetX namespace

Reaction: a fatty acid + 2-(5Z,8Z,11Z,14Z)-eicosatetraenoyl-sn-glycero-3-phosphoethanolamine = 1-acyl-2-(5Z,8Z,11Z,14Z)-eicosatetraenoyl-sn-glycero-3-phosphoethanolamine + H2O
Not balanced or not checked.

The same reaction in each source database:
- Rhea 74251: 1-acyl-2-(5Z,8Z,11Z,14Z)-eicosatetraenoyl-sn-glycero-3-phosphoethanolamine + H2O = 2-(5Z,8Z,11Z,14Z)-eicosatetraenoyl-sn-glycero-3-phosphoethanolamine + a fatty acid + H(+)
